LXR-mediated signaling

Organism: Homo sapiens
Source: Reactome R-HSA-9024446; GO: intracellular receptor signaling pathway (GO:0030522)

The liver X receptors LXRα (NR1H3) and LXRβ (NR1H2) are members of the nuclear receptor superfamily and function as ligand-activated transcription factors. The natural ligands of NR1H2 and NR1H3 are oxysterols (e.g., 24(S),25-epoxycholesterol, 24(S)-hydroxycholesterol (OH), 25-OH, and 27-OH) that are produced endogenously by enzymatic reactions, by reactive oxygen species (ROS)-dependent oxidation of cholesterol and by the alimentary processes (reviewed in:Jakobsson T et al. 2012; Huang C 2014; Komati R et al. 2017). It has been shown that these oxysterols bind directly to the ligand-binding domain of LXRs with Kd values ranging from 0.1 to 0.4 microM. 24(S), 25-epoxycholesterol was found to be the most potent endogenous agonist (Janowski BA et al. 1999). NR1H3 (LXRα) and NR1H2 (LXRβ) showed similar affinities for these compounds (Janowski BA et al. 1999). In physiological conditions, oxysterols are formed in amounts proportional to cholesterol content in the cell and therefore the LXRs operate as cholesterol sensors to alter gene expression and protect the cells from cholesterol overload via: (1) inhibiting intestinal cholesterol absorption; (2) stimulating cholesterol efflux from cells to high-density lipoproteins through the ATP-binding cassette transporters ABCA1 and ABCG1: (3) activating the conversion of cholesterol to bile acids in the liver; and (4) activating biliary cholesterol and bile acid excretion (reviewed in: Wójcicka G et al. 2007; Baranowski M 2008; Laurencikiene J & Rydén M 2012; Edwards PA et al. 2002; Zelcer N & Tontonoz P 2006; Zhao C & Dahlman-Wright K 2010). In addition, LXR agonists enhance de novo fatty acid synthesis by stimulating the expression of a lipogenic transcription factor, sterol regulatory element-binding protein-1c (SREBP-1c), leading to the elevation of plasma triglycerides and hepatic steatosis (Wójcicka G et al. 2007; Baranowski M 2008; Laurencikiene J & Rydén M 2012). In addition to their function in lipid metabolism, NR1H2,3 have also been found to modulate immune and inflammatory responses in macrophages (Zelcer N & Tontonoz P 2006). The NR1H2 and NR1H3 molecules can be viewed as having four functional domains: (1) an amino-terminal ligand-independent activation function domain (AF-1), which may stimulate transcription in the absence of ligand; (2) a DNA-binding domain (DBD) containing two zinc fingers; (3) a hydrophobic ligand-binding domain (LBD) required for ligand binding and receptor dimerization; and, (4) a carboxy-terminal ligand-dependent transactivation sequence (also referred to as the activation function-2 (AF-2) domain) that stimulates transcription in response to ligand binding (Robinson-Rechavi M et al. 2003; Jakobsson T et al. 2012; Färnegardh M et al. 2003; Lin CY & Gustafsson JA 2015). Although both NR1H3 and NR1H2 are activated by the same ligands and are structurally similar, their tissue expression profiles are very different. NR1H3 is selectively expressed in specific tissues and cell types, such as the liver, intestine, adrenal gland, adipose tissue and macrophages, whereas NR1H2 is ubiquitously expressed (Nishimura M et al. 2004; Bookout AL et al. 2006). Upon activation NR1H2 or NR1H3 heterodimerizes with retinoid X receptors (RXR) and binds to LXR-response elements (LXREs) consisting of a direct repeat of the core sequence 5'-AGGTCA-3' separated by 4 nucleotides (DR4) in the DNA of target genes (Wiebel FF & Gustafsson JA 1997). An inverted repeat of the same consensus sequence with no spacer region(IR-0) and an inverted repeat of the same consensus sequence separated by a 1 bp spacer (IR-1) have also been shown to mediate LXR transactivation (Mak PA et al. 2002, Landrier JF et al. 2003). NR1H3 and NR1H2 have been shown to regulate gene expression via LXREs in the promoter regions of their target genes such as UDP glucuronosyltransferase 1 family, polypeptide A3 (UGT1A3) (Verreault M et al. 2006), fatty acid synthase (FAS) (Joseph SB et al. 2002a), carbohydrate response element binding protein (ChREBP, also known as MLX-interacting protein-like or MLXIPL) (Cha JY & Repa JJ 2007) and phospholipid transfer protein (PLTP) (Mak PA et al. 2002). LXREs have also been reported to be present in introns of target genes such as the ATP-binding cassette transporter G1 (ABCG1) (Sabol SL et al. 2005). NR1H3 has been shown to activate gene expression via the FXR-responsive element found in the proximal promoter of the human ileal bile acid-binding protein (FABP6) (Landrier JF et al. 2003). The NR1H2,3:RXR heterodimers are permissive, in that they can be activated by ligands for either NR1H2,3 (LXR) or RXR (Willy PJ et al. 1995).
Evidence (PubMed): 12819202, 19837721, 12449021, 12454263, 18063918, 7744246, 22370853, 16511593, 16024918, 19258656, 28067791, 16923397, 22541735, 9199332, 12538758, 14572640, 11790787, 9874807, 25786697, 24666673, 17107947, 15499180, 16871576

Parent pathway: Signaling by Nuclear Receptors
Sub-pathways:
- LXRs regulate gene expression linked to lipogenesis
- LXRs regulate gene expression linked to triglyceride lipolysis in adipose
- LXRs regulate gene expression linked to cholesterol transport and efflux
- LXRs regulate gene expression to limit cholesterol uptake
- LXRs regulate gene expression linked to gluconeogenesis
- LXRs regulate gene expression to control bile acid homeostasis

Participating genes (sub-pathways included) (54): ABCA1, ABCG1, ABCG5, ABCG8, AGO1, AGO2, AGO3, AGO4, ANGPTL3, APOC1, APOC2, APOC4, APOD, APOE, ARL4C, CETP, EEPD1, EP300, FABP6, FASN, GPS2, HDAC3, KDM1A, KDM1B, KDM3A, KDM4A, MIR144, MIR26A1, MIR26A2, MIR26B, MIR33A, MIR33B, MIR613, MOV10, MYLIP, NCOA1, NCOR1, NCOR2, NR1H2, NR1H3, NRIP1, PCK1, PLIN1, PLTP, RXRA, RXRB, SCD, SREBF1, TBL1X, TBL1XR1, TNRC6A, TNRC6B, TNRC6C, UGT1A3